Organism: Burkholderia multivorans (strain ATCC 17616 / 249)

Sub-pathway: D-glyceraldehyde 3-phosphate and beta-D-fructose 6-phosphate from D-ribose 5-phosphate and D-xylulose 5-phosphate (non-oxidative stage)
Step 2 of 3: Transaldolase, gene tal (Bmul_0942), UniProt A9AIJ8, EC 2.2.1.2
  D-sedoheptulose 7-phosphate + D-glyceraldehyde 3-phosphate = D-erythrose 4-phosphate + beta-D-fructose 6-phosphate [RHEA:17053]
  Location: Cytoplasm
  Function: Transaldolase involved in the non-oxidative phase in the pentose phosphate pathway. Catalyzes the reversible conversion of sedoheptulose-7-phosphate and D-glyceraldehyde 3-phosphate into erythrose-4-phosphate and beta-D-fructose 6-phosphate. Transaldolase is important for the balance of metabolites in the pentose-phosphate pathway.
  Evidence for the pathway: by sequence model

Pathway: pentose phosphate pathway (carbohydrate degradation) in Burkholderia multivorans (strain ATCC 17616 / 249).
